A drug

[Efficacy]
Pharmaceutic aid

The drug described above: Silica, dental-type (NF)
KEGG drug D05838

[Cross-references]
PubChem: 47207499
